Text mining of the figure suggests these Homo sapiens genes: FGFR1, FGFR2, FGFR3, FGFR4, FGFRL1, SRC
Text mining of the figure suggests these Mus musculus genes: Fgf1, Fgf2, Fgf3, Fgf4, Fgf5, Fgf6, Fgf7, Fgf8, Fgfr1, Fgf9, Fgf10, Fgfr2, Fgfr3, Fgf11, Fgfr4, Fgf12, Fgfrl1, Fgf13, Fgf14, Fgf15, Fgf16, Fgf17, Fgf18, Fgf20, Src, Fgf21, Fgf22, Fgf23

Caption: These network models show the predicted strength of relationships between all known FGF signaling ligand-receptor pairs []. Gene nodes are colored by SRC score (light gray = weak SRC; dark blue = strong SRC) and edge color/thickness indicates the strength of predicted functional association between ligand and receptor (yellow/thin = low probability; teal/thick = high probability). A. The hESC FGF signaling model shows that the most strongly connected ligand-receptor pairs with high-ranking SRCs are FGF2 and FGF19 (the human ortholog of Fgf15), which are most strongly associated with FGFR1 and FGFR3. FGF2 is known to activate FGF signaling in hESCs, while FGF19 has been associated with neuronal development. B. The mESC FGF signaling model showed that the most strongly connected ligand-receptor pairs with high ranking SRCs are Fgf4 and Fgf5, which are both associated with Fgfr1 and Fgfr2, and Fgf15 which is most strongly connected to Fgfr2. In mESCs, Fgf4 is known to activate FGF signaling, Fgf5 is associated with FGF signaling in the late stage blastocyst and epiblast, and Fgf15 has been shown to be involved in early neurodevelopment.
Paper: Novel Insights into Embryonic Stem Cell Self-Renewal Revealed Through Comparative Human and Mouse Systems Biology Networks. Karen G. Dowell, et al. Stem Cells. ;32(5):1161-1172. PMC4404315, F2
Pathway figure: Embryonic Stem Cell Self-Renewal
